ModelSEED biochemistry: EC 4.2.1 (part 6 of 6)

582 reactions.

1,5-anhydro-D-fructose hydro-lyase (ascopyrone-M-forming) (rxn16540): 1,5-Anhydro-D-fructose => H2O + 1,5-Anhydro-4-deoxy-D-glycero-hex-3-en-2-ulose. EC 4.2.1.110, 4.2.1.111; dG'0 -11.0 +/- 0.5 kcal/mol (eQuilibrator); KEGG R09694; MetaCyc 4.2.1.110-RXN, 4.2.1.111-RXN; Rhea 15725, 15726, 15727, 15728; also called 1,5-anhydro-D-arabino-hex-2-ulose dehydratase; 1,5-anhydro-D-fructose 4-dehydratase; 1,5-anhydro-D-fructose dehydratase; 1,5-anhydro-D-fructose hydro-lyase
R09695 (rxn16541): 1,5-Anhydro-4-deoxy-D-glycero-hex-3-en-2-ulose <=> 2-Hydroxy-2-(hydroxymethyl)-2H-pyran-3(6H)-one. EC 4.2.1.110, 4.2.1.111; KEGG R09695; MetaCyc RXN-8986; Rhea 13745, 13746, 13747, 13748
1,5-anhydro-D-fructose hydro-lyase (microthecin-forming) (rxn16542): 1,5-Anhydro-D-fructose => H2O + 2-Hydroxy-2-(hydroxymethyl)-2H-pyran-3(6H)-one. EC 4.2.1.110; KEGG R09696; MetaCyc RXN-14306; Rhea 12100, 12101, 12102, 12103
acetaldehyde hydro-lyase (rxn03681): Acetaldehyde => H2O + Ethyne. EC 4.2.1.112; KEGG R05380; MetaCyc R141-RXN; Rhea 17885, 17886, 17887, 17888; also called AH; acetaldehyde hydro-lyase (acetylene-forming); acetylene hydratase
(1R,6R)-6-hydroxy-2-succinylcyclohexa-2,4-diene-1-carboxylate hydrolyase (2-succinylbenzoate-forming) (rxn02832): SHCHC => H2O + Succinylbenzoate. EC 4.2.1.113; KEGG R04031; MetaCyc O-SUCCINYLBENZOATE-COA-SYN-RXN; Rhea 10196, 10197, 10198, 10199; also called 2-succinylbenzoate synthase; MenC; O-succinylbenzoate-CoAsynthase; OSB synthase
(1R,6R)-6-hydroxy-2-succinylcyclohexa-2,4-diene-1-carboxylate hydrolyase (2-succinylbenzoate-forming) (rxn20471): SHCHC => H2O + Succinylbenzoate. EC 4.2.1.113; KEGG R04031; MetaCyc O-SUCCINYLBENZOATE-COA-SYN-RXN; Rhea 10196, 10197, 10198, 10199; also called 2-succinylbenzoate synthase; MenC; O-succinylbenzoate-CoAsynthase; OSB synthase; obsolete duplicate of rxn02832
2-Hydroxybutane-1,2,4-tricarboxylate hydro-lyase (rxn02466): Homocitrate <=> H2O + cis-Homoaconitate. EC 4.2.1.114; dG'0 1.6 +/- 0.5 kcal/mol (eQuilibrator); KEGG R03444; MetaCyc RXN3O-1983; Rhea 26101, 26102, 26103, 26104; also called (R)-2-hydroxybutane-1,2,4-tricarboxylate hydro-lyase; (R)-2-hydroxybutane-1,2,4-tricarboxylate hydro-lyase [(1R,2S)-1-hydroxybutane-1,2,4-tricarboxylate-forming]; methanogen HACN; methanogen homoaconitase
Homoisocitrate hydro-lyase (rxn03034): Homoisocitrate <=> H2O + cis-Homoaconitate. EC 4.2.1.114, 4.2.1.36; dG'0 -0.4 +/- 0.8 kcal/mol (eQuilibrator); KEGG R04371; MetaCyc HOMOACONITATE-HYDRATASE-RXN, R208-RXN; BiGG CHACH; Rhea 15485, 15486, 15487, 15488; also called (R)-2-hydroxybutane-1,2,4-tricarboxylate hydro-lyase [(1R,2S)-1-hydroxybutane-1,2,4-tricarboxylate-forming]; cis-homoaconitate hydrolase; homoacontinate hydratase; methanogen HACN
R213-RXN.c (rxn10468): H2O + cis-(homo)2aconitate <=> (-)threo-iso(homo)2citrate. EC 4.2.1.114; dG'0 0.2 +/- 0.5 kcal/mol (eQuilibrator); KEGG R10393; MetaCyc R213-RXN; BiGG CH2ACH; Rhea 68416, 68417, 68418, 68419; also called (-)-threo-iso(homo)2-citrate hydro-lyase; cis-(homo)2aconitate hydrolase
R217-RXN.c (rxn10469): H2O + cis-(homo)3aconitate <=> (-)threo-iso(homo)3citrate. EC 4.2.1.114; dG'0 0.2 +/- 0.5 kcal/mol (eQuilibrator); KEGG R10396; MetaCyc R217-RXN; BiGG CH3ACH; Rhea 68420, 68421, 68422, 68423; also called (-)-threo-iso(homo)3-citrate hydro-lyase; cis-(homo)3aconitate hydrolase
R212-RXN.c (rxn10595): (R)-(homo)2citrate <=> H2O + cis-(homo)2aconitate. EC 4.2.1.114; dG'0 1.6 +/- 0.5 kcal/mol (eQuilibrator); KEGG R10392; MetaCyc R212-RXN; BiGG RH2CD; also called (R)-(homo)2-citrate hydro-lyase; (R)-(homo)2citrate dehydratase
R216-RXN.c (rxn10596): (R)-(homo)3citrate <=> H2O + cis-(homo)3aconitate. EC 4.2.1.114; dG'0 1.6 +/- 0.5 kcal/mol (eQuilibrator); KEGG R10395; MetaCyc R216-RXN; BiGG RH3CD; also called (R)-(homo)3-citrate hydro-lyase; (R)-(homo)3citrate dehydratase
(R)-2-hydroxybutane-1,2,4-tricarboxylate hydro-lyase [(1R,2S)-1-hydroxybutane-1,2,4-tricarboxylate-forming] (rxn16566): Homocitrate <=> Homoisocitrate. EC 4.2.1.114; dG'0 2.0 +/- 0.6 kcal/mol (eQuilibrator); KEGG R09720; MetaCyc RXN-13722; Rhea 32303, 32304, 32305, 32306
UDP-N-acetylglucosamine hydro-lyase (inverting; UDP-2-acetamido-2,6-dideoxy-beta-L-arabino-hexos-4-ulose-forming) (rxn16543): UDP-N-acetylglucosamine => H2O + UDP-2-acetamido-2,6-dideoxy-beta-L-arabino-hexos-4-ulose. EC 4.2.1.115; KEGG R09697; MetaCyc RXN-9998; Rhea 26111, 26112, 26113, 26114; also called FlaA1; UDP-N-acetylglucosamine 4,6-dehydratase (inverting); UDP-N-acetylglucosamine hydro-lyase (inverting, UDP-2-acetamido-2,6-dideoxy-beta-L-arabino-hex-4-ulose-forming); UDP-N-acetylglucosamine hydro-lyase (inverting
3-Hydroxypropionyl-CoA hydro-lyase (rxn02181): 3-Hydroxypropanoyl-CoA <=> H2O + Acrylyl-CoA. EC 4.2.1.116, 4.2.1.17; dG'0 0.7 +/- 0.5 kcal/mol (eQuilibrator); KEGG R03045; MetaCyc RXN-6383; Rhea 26518, 26519, 26520, 26521; also called 3-hydroxypropionyl-CoA dehydratase
RXN-6383.m (rxn28323): H2O + Acrylyl-CoA <=> 3-Hydroxypropanoyl-CoA. EC 4.2.1.116, 4.2.1.17; dG'0 -0.7 +/- 0.5 kcal/mol (eQuilibrator); KEGG R03045; MetaCyc RXN-6383; Rhea 26518, 26519, 26520, 26521; also called 3-Hydroxypropionyl-CoA hydro-lyase; 3-hydroxypropionyl-CoA dehydratase; 3-hydroxypropionyl-CoA hydro-lyase; obsolete duplicate of rxn02181, rxn30870, rxn32064
RXN-6383 (rxn30870): H2O + Acrylyl-CoA <=> 3-Hydroxypropanoyl-CoA. EC 4.2.1.116, 4.2.1.17; dG'0 -0.7 +/- 0.5 kcal/mol (eQuilibrator); KEGG R03045; MetaCyc RXN-6383; Rhea 26518, 26519, 26520, 26521; also called 3-Hydroxypropionyl-CoA hydro-lyase; 3-hydroxypropionyl-CoA dehydratase; 3-hydroxypropionyl-CoA hydro-lyase; obsolete duplicate of rxn02181, rxn28323, rxn32064
RXN-6383.x (rxn32064): 3-Hydroxypropanoyl-CoA <=> H2O + Acrylyl-CoA. EC 4.2.1.116, 4.2.1.17; dG'0 0.7 +/- 0.5 kcal/mol (eQuilibrator); KEGG R03045; MetaCyc RXN-6383; Rhea 26518, 26519, 26520, 26521; also called 3-Hydroxypropionyl-CoA hydro-lyase; 3-hydroxypropionyl-CoA dehydratase; 3-hydroxypropionyl-CoA hydro-lyase; obsolete duplicate of rxn02181, rxn28323, rxn30870
2-methylcitrate dehydratase (2-methyl-trans-aconitate forming) (rxn25279): (2S,3S)-2-hydroxybutane-1,2,3-tricarboxylate <=> H2O + 2-methyl-trans-aconitate. EC 4.2.1.117; dG'0 0.8 +/- 0.7 kcal/mol (eQuilibrator); MetaCyc RXN-8979; Rhea 26522, 26523, 26524, 26525; also called (2S,3S)-2-hydroxybutane-1,2,3-tricarboxylate hydro-lyase (2-methyl-trans-aconitate forming)
3-dehydroshikimate hydro-lyase (rxn01188): 3-Dehydroshikimate => H2O + Protocatechuate. EC 4.2.1.118; KEGG R01627; MetaCyc DHSHIKIMATE-DEHYDRO-RXN; BiGG DHSKDH; Rhea 24848, 24849, 24850, 24851; also called 3-dehydroshikimate dehydratase; dehydroshikimate dehydratase
R05595 (rxn03874): H2O + Crotonyl-CoA <=> 3-Hydroxybutanoyl-CoA. EC 4.2.1.119, 4.2.1.17, 4.2.1.55; dG'0 -0.9 +/- 0.2 kcal/mol (openTECR); KEGG R05595; MetaCyc 3-HYDROXBUTYRYL-COA-DEHYDRATASE-RXN, RXN-7699; BiGG 3HBUTCOAH; Rhea 45584, 45585, 45586, 45587; also called (3R)-3-hydroxyacyl-CoA hydro-lyase; (3R)-3-hydroxybutanoyl-CoA hydro-lyase; (3R)-3-hydroxybutanoyl-CoA hydro-lyase (crotonoyl-CoA-forming); 2-enoyl-CoA hydratase 2
(3R)-3-hydroxyacyl-CoA hydro-lyase (rxn16544): (R)-3-Hydroxyacyl-CoA <=> H2O + trans-2-Enoyl-CoA. EC 4.2.1.119; KEGG R09698
AtECH2 (rxn24390): D-3-HYDROXYACYL-COA <=> H2O + TRANS-D2-ENOYL-COA. EC 4.2.1.119, 4.2.1.17; MetaCyc RXN-7699; also called (3R)-3-hydroxyacyl-CoA hydro-lyase; 2-enoyl-CoA hydratase 2; D-3-hydroxyacyl-CoA hydro-lyase; D-specific 2-trans-enoyl-CoA hydratase
AtECH2 (rxn24394): D-3-HYDROXYACYL-COA <=> H2O + TRANS-D2-ENOYL-COA. EC 4.2.1.119, 4.2.1.17; MetaCyc RXN-7699; also called (3R)-3-hydroxyacyl-CoA hydro-lyase; 2-enoyl-CoA hydratase 2; D-3-hydroxyacyl-CoA hydro-lyase; D-specific 2-trans-enoyl-CoA hydratase; obsolete duplicate of rxn24390, rxn28372
Crotonase (rxn27538): 3-Hydroxybutanoyl-CoA <=> H2O + Crotonyl-CoA. EC 4.2.1.119, 4.2.1.17, 4.2.1.55; dG'0 0.9 +/- 0.2 kcal/mol (openTECR); KEGG R05595; MetaCyc 3-HYDROXBUTYRYL-COA-DEHYDRATASE-RXN, RXN-7699; BiGG 3HBUTCOAH; Rhea 45584, 45585, 45586, 45587; also called (3R)-3-hydroxyacyl-CoA hydro-lyase; (3R)-3-hydroxybutanoyl-CoA hydro-lyase; (3R)-3-hydroxybutanoyl-CoA hydro-lyase (crotonoyl-CoA-forming); 2-enoyl-CoA hydratase 2; obsolete duplicate of rxn03874, rxn32636
RXN-7839.m (rxn28372): D-3-HYDROXYACYL-COA <=> H2O + TRANS-D2-ENOYL-COA. EC 4.2.1.119, 4.2.1.17; MetaCyc RXN-7699; also called (3R)-3-hydroxyacyl-CoA hydro-lyase; 2-enoyl-CoA hydratase 2; AtECH2; D-3-hydroxyacyl-CoA hydro-lyase; obsolete duplicate of rxn24390, rxn24394
AtECH2 (rxn32636): 3-Hydroxybutanoyl-CoA <=> H2O + Crotonyl-CoA. EC 4.2.1.119, 4.2.1.17, 4.2.1.55; dG'0 0.9 +/- 0.2 kcal/mol (openTECR); KEGG R05595; MetaCyc 3-HYDROXBUTYRYL-COA-DEHYDRATASE-RXN, RXN-7699; BiGG 3HBUTCOAH; Rhea 45584, 45585, 45586, 45587; also called (3R)-3-hydroxyacyl-CoA hydro-lyase; (3R)-3-hydroxybutanoyl-CoA hydro-lyase; (3R)-3-hydroxybutanoyl-CoA hydro-lyase (crotonoyl-CoA-forming); 2-enoyl-CoA hydratase 2; obsolete duplicate of rxn03874, rxn27538
AtECH2 (rxn37285): (R)-3-hydroxydecanoyl-CoA <=> H2O + (2E)-Decenoyl-CoA. EC 4.2.1.119; dG'0 0.6 +/- 0.4 kcal/mol (eQuilibrator); MetaCyc RXN-14805, RXN-7699; Rhea 45992, 45993, 45994, 45995; also called (3R)-3-hydroxyacyl-CoA hydro-lyase; 2-enoyl-CoA hydratase 2; D-3-hydroxyacyl-CoA hydro-lyase; D-specific 2-trans-enoyl-CoA hydratase
AtECH2 (rxn37287): (R)-3-hydroxydecanoyl-CoA <=> H2O + (2E)-Decenoyl-CoA. EC 4.2.1.119; dG'0 0.6 +/- 0.4 kcal/mol (eQuilibrator); MetaCyc RXN-14805, RXN-7699; Rhea 45992, 45993, 45994, 45995; also called (3R)-3-hydroxyacyl-CoA hydro-lyase; 2-enoyl-CoA hydratase 2; D-3-hydroxyacyl-CoA hydro-lyase; D-specific 2-trans-enoyl-CoA hydratase; obsolete duplicate of rxn37285
4-hydroxybutanoyl-CoA hydro-lyase (rxn03642): 4-Hydroxybutyryl-CoA <=> H2O + 3-Butenoyl-CoA. EC 4.2.1.120; dG'0 0.7 +/- 0.5 kcal/mol (eQuilibrator); KEGG R05337; MetaCyc RXN-20447, RXN-8890; also called 4-hydroxybutanoyl-CoA dehydratase; 4-hydroxybutyryl-CoA dehydratase; R_4_hydroxybutyryl_CoA_dehydratase
R_4_hydroxybutyryl_CoA_dehydratase (rxn31470): 4-Hydroxybutyryl-CoA <=> H2O + 3-Butenoyl-CoA. EC 4.2.1.120; dG'0 0.7 +/- 0.5 kcal/mol (eQuilibrator); KEGG R05337; MetaCyc RXN-20447, RXN-8890; also called 4-hydroxybutanoyl-CoA dehydratase; 4-hydroxybutanoyl-CoA hydro-lyase; 4-hydroxybutyryl-CoA dehydratase; obsolete duplicate of rxn03642
unnamed reaction (rxn43573): 4-Hydroxybutyryl-CoA <=> H2O + Crotonyl-CoA. EC 4.2.1.120; dG'0 -1.7 +/- 0.6 kcal/mol (eQuilibrator); MetaCyc RXN-8890; Rhea 26530, 26531, 26532, 26533
(8E)-9-[(1E,3Z,6Z)-nona-1,3,6-trien-1-yloxy]non-8-enoate synthase (rxn07657): 9(S)-HPOT => H2O + Colnelenic acid. EC 4.2.1.121; KEGG R07867; MetaCyc RXN-8498; Rhea 28178, 28179, 28180, 28181
(8E)-9-[(1E,3E)-nona-1,3-dien-1-yloxy]non-8-enoate synthase (rxn16545): 9(S)-HPOD => H2O + Colneleate. EC 4.2.1.121; KEGG R09699; MetaCyc RXN-8496; Rhea 28174, 28175, 28176, 28177; also called 9-DES; 9-divinyl ether synthase; CYP74 cytochrome P-450; CYP74D
L-serine hydro-lyase (adding indole; L-tryptophan-forming) (rxn00474): L-Serine + indol => H2O + L-Tryptophan. EC 4.2.1.122, 4.2.1.20; dG'0 -11.6 +/- 0.3 kcal/mol (eQuilibrator); KEGG R00674; MetaCyc RXN0-2382; BiGG TRPS2; Rhea 26434, 26435, 26436, 26437; also called L-Serine hydro-lyase (adding indoleglycerol-phosphate); L-serine hydro-lyase (adding indole; L-tryptophan-forming); L-serine hydro-lyase [adding indole, L-tryptophan-forming]
L-serine hydro-lyase [adding indole, L-tryptophan-forming] (rxn26013): L-Serine + indol => H2O + L-Tryptophan. EC 4.2.1.122, 4.2.1.20; dG'0 -11.6 +/- 0.3 kcal/mol (eQuilibrator); KEGG R00674; MetaCyc RXN0-2382; BiGG TRPS2; Rhea 26434, 26435, 26436, 26437; also called L-Serine hydro-lyase (adding indoleglycerol-phosphate); L-serine hydro-lyase (adding indole; L-tryptophan-forming); tryptophan synthase (indole); obsolete duplicate of rxn00474, rxn30979
RXN0-2382 (rxn30979): L-Serine + indol => H2O + L-Tryptophan. EC 4.2.1.122, 4.2.1.20; dG'0 -11.6 +/- 0.3 kcal/mol (eQuilibrator); KEGG R00674; MetaCyc RXN0-2382; BiGG TRPS2; Rhea 26434, 26435, 26436, 26437; also called L-Serine hydro-lyase (adding indoleglycerol-phosphate); L-serine hydro-lyase (adding indole; L-tryptophan-forming); L-serine hydro-lyase [adding indole, L-tryptophan-forming]; obsolete duplicate of rxn00474, rxn26013
squalene hydro-lyase (tetrahymanol forming) (rxn02064): H2O + Supraene => Tetrahymanol. EC 4.2.1.123; KEGG R02875; MetaCyc RXN-12337; Rhea 30675, 30676, 30677, 30678; also called squalene—tetrahymanol cyclase; tetrahymanol synthase
squalene hydro-lyase (tetrahymanol forming) (rxn22784): H2O + Supraene => Tetrahymanol. EC 4.2.1.123; KEGG R02875; MetaCyc RXN-12337; Rhea 30675, 30676, 30677, 30678; also called squalene—tetrahymanol cyclase; tetrahymanol synthase; obsolete duplicate of rxn02064
(S)-squalene-2,3-epoxide hydro-lyase (arabidiol forming) (rxn16546): H2O + Squalene 2,3-oxide => Arabidiol. EC 4.2.1.124; KEGG R09700; MetaCyc RXN-9684; Rhea 31035, 31036, 31037, 31038; also called (3S)-2,3-epoxy-2,3-dihydrosqualene hydro-lyase (arabidiol forming); PEN1 (gene name); arabidiol synthase
(S)-squalene-2,3-epoxide hydro-lyase (dammarenediol-II forming) (rxn16547): H2O + Squalene 2,3-oxide => Dammarenediol II. EC 4.2.1.125; KEGG R09701; MetaCyc RXN-8885; Rhea 30855, 30856, 30857, 30858; also called (3S)-2,3-epoxy-2,3-dihydrosqualene hydro-lyase (dammarenediol-II forming); 2,3-oxidosqualene (20S)-dammarenediol cyclase; DDS; dammarenediol II synthase
N-acetylmuramate 6-phosphate hydro-lyase (N-acetyl-D-glucosamine 6-phosphate forming) (rxn08044): H2O + MurNAc 6-phosphate <=> D-Lactate + N-Acetyl-D-glucosamine 6-phosphate. EC 4.2.1.126; KEGG R08555; BiGG ACM6PH; Rhea 26410, 26411, 26412, 26413; also called (R)-lactate hydro-lyase (adding N-acetyl-D-glucosamine 6-phosphate; N-acetylmuramate 6-phosphate-forming); N-acetylmuramate 6-phosphate hydrolase
N-acetylmuramate 6-phosphate hydro-lyase (N-acetyl-D-glucosamine 6-phosphate forming) (rxn15745): H2O + N-Acetyl-beta-muramate 6-phosphate <=> D-Lactate + N-Acetyl-D-glucosamine 6-phosphate. EC 4.2.1.126; KEGG R08555; MetaCyc RXN0-4641; also called MurNAc-6-P etherase; MurQ; N-acetylmuramic acid 6-phosphate etherase
linalool hydro-lyase (myrcene-forming) (rxn16548): (+)-Linalool <=> H2O + Myrcene. EC 4.2.1.127; dG'0 2.2 +/- 0.4 kcal/mol (eQuilibrator); KEGG R09702; MetaCyc RXN-12335; Rhea 30711, 30712, 30713, 30714; also called linalool dehydratase
linalool hydro-lyase (myrcene-forming) (rxn22782): (+)-Linalool <=> H2O + Myrcene. EC 4.2.1.127; dG'0 2.2 +/- 0.4 kcal/mol (eQuilibrator); KEGG R09702; MetaCyc RXN-12335; Rhea 30711, 30712, 30713, 30714; also called linalool dehydratase; obsolete duplicate of rxn16548
(3S)-2,3-epoxy-2,3-dihydrosqualene hydro-lyase (lupan-3beta,20-diol forming) (rxn16591): H2O + Squalene 2,3-oxide => Lupan-3beta,20-diol. EC 4.2.1.128; KEGG R09743; MetaCyc RXN-12338; Rhea 31351, 31352, 31353, 31354; also called LUP1 (gene name); lupan-3beta,20-diol synthase
squalene mutase (cyclizing) (rxn05071): H2O + Supraene => 22-Hopanol. EC 4.2.1.129; KEGG R07323; MetaCyc RXN-4961; Rhea 16561, 16562, 16563, 16564; also called hopan-22-ol hydro-lyase; squalene-hopanol cyclase; squalene-hopene cyclase (ambiguos)
(R)-lactate hydro-lyase (rxn08659): H2O + 2-Oxopropanal => H+ + D-Lactate. EC 4.2.1.130; dG'0 -16.0 +/- 0.8 kcal/mol (Group contribution); KEGG R09796; MetaCyc GLYOXIII-RXN; BiGG GLYOX3; Rhea 27754, 27755, 27756, 27757; also called D-lactate dehydratase; glyoxalase III; glyoxylase III
lycopene hydro-lyase (1-hydroxy-1,2-dihydrolycopene-forming) (rxn07350): H2O + Lycopene <=> Rhodopin. EC 4.2.1.131; dG'0 -1.6 +/- 0.5 kcal/mol (eQuilibrator); KEGG R07519; MetaCyc RXN-10643; Rhea 31607, 31608, 31609, 31610; also called CrtC; carotenoid 1,2-hydratase
lycopene hydro-lyase (1-hydroxy-1,2-dihydrolycopene-forming) (rxn07353): H2O + Anhydrorhodovibrin <=> Rhodovibrin. EC 4.2.1.131; dG'0 -1.6 +/- 0.5 kcal/mol (eQuilibrator); KEGG R07522; MetaCyc RXN-11649; also called anhydrorhodovibrin hydratase
lycopene hydro-lyase (1-hydroxy-1,2-dihydrolycopene-forming) (rxn07359): H2O + 3,4-Dihydroanhydrorhodovibrin <=> 3',4'-Dihydrorhodovibrin. EC 4.2.1.131; dG'0 -1.6 +/- 0.5 kcal/mol (eQuilibrator); KEGG R07528
lycopene hydro-lyase (1-hydroxy-1,2-dihydrolycopene-forming) (rxn07363): H2O + Neurosporene <=> Chloroxanthin. EC 4.2.1.131; dG'0 -1.6 +/- 0.5 kcal/mol (eQuilibrator); KEGG R07532; MetaCyc RXN-10665; Rhea 54220, 54221, 54222, 54223
lycopene hydro-lyase (1-hydroxy-1,2-dihydrolycopene-forming) (rxn07367): H2O + Spheroidene <=> Hydroxyspheroidene. EC 4.2.1.131; dG'0 -1.6 +/- 0.5 kcal/mol (eQuilibrator); KEGG R07536
lycopene hydro-lyase (1-hydroxy-1,2-dihydrolycopene-forming) (rxn07370): H2O + Spheroidenone <=> Hydroxyspheroidenone. EC 4.2.1.131; dG'0 -1.6 +/- 0.5 kcal/mol (eQuilibrator); KEGG R07539
lycopene hydro-lyase (1-hydroxy-1,2-dihydrolycopene-forming) (rxn07374): H2O + Chlorobactene <=> Hydroxychlorobactene. EC 4.2.1.131; dG'0 -1.6 +/- 0.5 kcal/mol (eQuilibrator); KEGG R07543; MetaCyc RXN-19138
1,1'-dihydroxy-1,1',2,2'-tetrahydrolycopene hydro-lyase (1-hydroxy-1,2-dihydrolycopene-forming) (rxn16632): 1,1'-Dihydroxy-1,1',2,2'-tetrahydrolycopene <=> H2O + Rhodopin. EC 4.2.1.131; dG'0 1.6 +/- 0.5 kcal/mol (eQuilibrator); KEGG R09790; MetaCyc RXN-12722; Rhea 31611, 31612, 31613, 31614; also called CrtC; carotenoid 1,2-hydratase; lycopene hydro-lyase (1-hydroxy-1,2-dihydrolycopene-forming)
RXN-12723.c (rxn23131): 1,1'-dihydroxy-1,1',2,2'-tetrahydroneurosporene <=> H2O + Chloroxanthin. EC 4.2.1.131; dG'0 1.6 +/- 0.5 kcal/mol (eQuilibrator); MetaCyc RXN-12723; Rhea 54148, 54149, 54150, 54151
(2Z,4Z)-2-hydroxyhexa-2,4-dienoate hydro-lyase (rxn16807): H2O + (2Z,4Z)-2-Hydroxyhexa-2,4-dienoate <=> 4-Hydroxy-2-oxohexanoate. EC 4.2.1.132; dG'0 -4.4 +/- 0.5 kcal/mol (eQuilibrator); KEGG R09960; MetaCyc RXN-12734; also called 2-hydroxyhexa-2,4-dienoate hydratase; 4-hydroxy-2-oxohexanoate hydro-lyase [(2Z,4Z)-2-hydroxyhexa-2,4-dienoate-forming]
copal-8-ol diphosphate hydratase (rxn22126): H2O + Geranylgeranyl diphosphate => (13E)-8alpha-hydroxylabda-13-en-15-yl diphosphate. EC 4.2.1.133; KEGG R09967; MetaCyc RXN-11772; Rhea 32703, 32704, 32705, 32706; also called geranylgeranyl-diphosphate hydro-lyase [Copal-8-ol diphosphate forming]
unnamed reaction (rxn40580): 3-hydroxy-eicosatrienoyl-CoA <=> H2O + (2E,11Z,14Z,17Z)-eicosatetraenoyl-CoA. EC 4.2.1.134; dG'0 0.6 +/- 0.4 kcal/mol (eQuilibrator); MetaCyc RXN-13001; Rhea 39439, 39440, 39441, 39442
UDP-N-acetylglucosamine C-6 dehydratase (rxn23510): UDP-N-acetylglucosamine => H2O + UDP-2-acetamido-4-dehydro-2,6-dideoxyglucose. EC 4.2.1.135; KEGG R10266; MetaCyc RXN-13252; also called UDP-N-acetyl-alpha-D-glucosamine hydro-lyase
UDP-N-acetyl--D-glucosamine hydro-lyase (retaining, UDP-2-acetamido-2,6-dideoxy--D-xylo-hex-4-ulose-forming) (rxn44148): UDP-N-acetylglucosamine => H2O + UDP-2-acetamido-2,6-dideoxy-alpha-D-xylo-4-hexulose. EC 4.2.1.135; MetaCyc RXN-13252; Rhea 30823, 30824, 30825, 30826
unnamed reaction (rxn40115): H2O + tetraprenyl-beta-curcumene => Sporulenol. EC 4.2.1.137; KEGG R10269
R07738 (rxn07552): DMI => H2O + (-)-Medicarpin. EC 4.2.1.139; KEGG R07738; MetaCyc RXN-3602; Rhea 35811, 35812, 35813, 35814; also called 4'-methoxyisoflavan-2',4,7-triol hydro-lyase [(-)-medicarpin-forming]
RXN-3602.c (rxn23870): DMI => H2O + (-)-Medicarpin. EC 4.2.1.139; KEGG R07738; MetaCyc RXN-3602; Rhea 35811, 35812, 35813, 35814; also called 4'-methoxyisoflavan-2',4,7-triol hydro-lyase [(-)-medicarpin-forming]; obsolete duplicate of rxn07552
unnamed reaction (rxn41140): (3S,4R)-4'-methoxyisoflavan-2',4,7-triol => H2O + (+)-Medicarpin. EC 4.2.1.139; MetaCyc RXN-18736; Rhea 58920, 58921, 58922, 58923
D-gluconate hydro-lyase (2-dehydro-3-deoxy-D-gluconate-forming) (rxn01121): GLCN => H2O + 2-keto-3-deoxygluconate. EC 4.2.1.140, 4.2.1.39; dG'0 -11.7 +/- 1.9 kcal/mol (dGPredictor); KEGG R01538; MetaCyc GLUCONATE-DEHYDRATASE-RXN; Rhea 21612, 21613, 21614, 21615; also called D-gluconate dehydratase; D-gluconate hydro-lyase; gluconate dehydratase
unnamed reaction (rxn44445): H2O => GLCN. EC 4.2.1.140, 4.2.1.39; dG'0 -124.7 +/- 1.6 kcal/mol (dGPredictor); MetaCyc GLUCONATE-DEHYDRATASE-RXN; not balanced as written (MI:C:-6/H:-9/O:-6|CI:1)
2-Dehydro-3-deoxy-L-arabinonate hydro-lyase (rxn01633): 2-dehydro-3-deoxy-L-arabinonate => H2O + 2,5-Dioxopentanoate. EC 4.2.1.141, 4.2.1.43; dG'0 -8.1 +/- 0.3 kcal/mol (eQuilibrator); KEGG R02278; MetaCyc 4.2.1.43-RXN; Rhea 17201, 17202, 17203, 17204; also called 2-dehydro-3-deoxy-L-arabinonate dehydratase; 2-dehydro-3-deoxy-L-arabinonate hydro-lyase (2,5-dioxopentanoate-forming); 2-keto-3-deoxy-L-arabinonate dehydratase
R09186 (rxn16048): 2-Dehydro-3-deoxy-D-pentonate => H2O + 2,5-Dioxopentanoate. EC 4.2.1.141; dG'0 -6.9 +/- 0.7 kcal/mol (eQuilibrator); KEGG R09186; MetaCyc RXN-8777; Rhea 35807, 35808, 35809, 35810; also called 2-dehydro-3-deoxy-D-arabinonate hydro-lyase (2,5-dioxopentanoate-forming)
2-dehydro-3-deoxy-L-arabinonate dehydratase (rxn18934): 2-dehydro-3-deoxy-L-arabinonate => H2O + 2,5-Dioxopentanoate. EC 4.2.1.141, 4.2.1.43; dG'0 -8.1 +/- 0.3 kcal/mol (eQuilibrator); KEGG R02278; MetaCyc 4.2.1.43-RXN; Rhea 17201, 17202, 17203, 17204; also called 2-Dehydro-3-deoxy-L-arabinonate hydro-lyase; 2-dehydro-3-deoxy-L-arabinonate hydro-lyase; 2-dehydro-3-deoxy-L-arabinonate hydro-lyase (2,5-dioxopentanoate-forming); 2-keto-3-deoxy-L-arabinonate dehydratase; obsolete duplicate of rxn01633
RXN-9485.c (rxn25611): 5'-ketoaverantin <=> H2O + (1'S,5'S)-averufin. EC 4.2.1.142; KEGG R10475; MetaCyc RXN-9485; Rhea 35671, 35672, 35673, 35674; also called 5'-oxoaverantin hydro-lyase [(1'S,5'S)-averufin forming]
RXN-9494.c (rxn25621): versiconal => H2O + Versicolorin C. EC 4.2.1.143; MetaCyc RXN-9494
versiconal hydro-lyase (versicolorin-B forming) (rxn40211): Versiconal => H2O + Versicolorin C. EC 4.2.1.143; KEGG R10402; Rhea 33859, 33860, 33861, 33862
R06595 (rxn04448): AminoDHS => H2O + H+ + AHBA. EC 4.2.1.144; KEGG R06595; MetaCyc RXN-9587; Rhea 35771, 35772, 35773, 35774; also called 5-amino-5-deoxy-3-dehydroshikimate hydro-lyase (3-amino-5-hydroxybenzoate-forming)
(2S,3S)-hydroxyarginine hydro-lyase (cyclizing, (2S,3R)-capreomycidine-forming) (rxn16205): beta-Hydroxyarginine => H2O + H+ + L-Capreomycidine. EC 4.2.1.145; KEGG R09364; MetaCyc RXN-14636; Rhea 38159, 38160, 38161, 38162; also called (2S,3S)-3-hydroxyarginine hydrolyase (cyclizing, (2S,3R)-capreomycidine-forming)
L-galactonate dehydratase (rxn21749): L-Galactonate => H2O + 2-keto-3-deoxy-L-galactonate. EC 4.2.1.146; dG'0 -8.6 +/- 0.3 kcal/mol (eQuilibrator); KEGG R10532; MetaCyc RXN-11380; Rhea 38103, 38104, 38105, 38106; also called L-galactonate hydro-lyase (2-dehydro-3-deoxy-L-galactonate-forming)
R08058 (rxn07847): Formaldehyde + H4MPT <=> H2O + 5,10-Methylenetetrahydromethanopterin. EC 4.2.1.147, 4.3.-.-; KEGG R08058; MetaCyc RXN-2882; Rhea 24678, 24679, 24680, 24681; also called 5,6,7,8-tetrahydromethanopterin hydro-lyase (formaldehyde-adding, 5,10-methylenetetrahydromethanopterin-forming)
R05076 (rxn03440): L-erythro-3-Methylmalyl-CoA <=> H2O + Mesaconyl-CoA. EC 4.2.1.148; dG'0 -0.2 +/- 0.5 kcal/mol (eQuilibrator); KEGG R05076; also called (2R,3S)-2-methylmalyl-CoA hydro-lyase (2-methylfumaryl-CoA-forming)
RXN-8960.c (rxn25270): H2O + Mesaconyl-CoA <=> (2R,3S)-beta-methylmalyl-CoA. EC 4.2.1.148; dG'0 0.2 +/- 0.5 kcal/mol (eQuilibrator); MetaCyc RXN-8960
long-chain enoyl coenzyme A hydratase (rxn19657): L-3-HYDROXYACYL-COA <=> H2O + TRANS-D2-ENOYL-COA. EC 4.2.1.150, 4.2.1.17, 4.2.1.74; MetaCyc ENOYL-COA-HYDRAT-RXN, LONG-CHAIN-ENOYL-COA-HYDRATASE-RXN, RXN-15014; also called (3S)-3-hydroxyacyl-CoA hydro-lyase; 2-enoyl-CoA hydratase; 2-octenoyl coenzyme A hydrase; D-3-hydroxyacyl-CoA dehydratase
2-octenoyl coenzyme A hydrase (rxn19660): L-3-HYDROXYACYL-COA <=> H2O + TRANS-D2-ENOYL-COA. EC 4.2.1.150, 4.2.1.17, 4.2.1.74; MetaCyc ENOYL-COA-HYDRAT-RXN, LONG-CHAIN-ENOYL-COA-HYDRATASE-RXN, RXN-15014; also called (3S)-3-hydroxyacyl-CoA hydro-lyase; 2-enoyl-CoA hydratase; D-3-hydroxyacyl-CoA dehydratase; ECH; obsolete duplicate of rxn19657, rxn27846, rxn37678
probable enoyl-CoA hydratase/isomerase (rxn27846): H2O + TRANS-D2-ENOYL-COA <=> L-3-HYDROXYACYL-COA. EC 4.2.1.150, 4.2.1.17, 4.2.1.74; MetaCyc ENOYL-COA-HYDRAT-RXN, LONG-CHAIN-ENOYL-COA-HYDRATASE-RXN, RXN-15014; also called (3S)-3-hydroxyacyl-CoA hydro-lyase; 2-enoyl-CoA hydratase; 2-octenoyl coenzyme A hydrase; D-3-hydroxyacyl-CoA dehydratase; obsolete duplicate of rxn19657, rxn19660, rxn37678
probable enoyl-CoA hydratase/isomerase (rxn37678): L-3-HYDROXYACYL-COA <=> H2O + TRANS-D2-ENOYL-COA. EC 4.2.1.150, 4.2.1.17, 4.2.1.74; MetaCyc ENOYL-COA-HYDRAT-RXN, LONG-CHAIN-ENOYL-COA-HYDRATASE-RXN, RXN-15014; also called (3S)-3-hydroxyacyl-CoA hydro-lyase; 2-enoyl-CoA hydratase; 2-octenoyl coenzyme A hydrase; D-3-hydroxyacyl-CoA dehydratase; obsolete duplicate of rxn19657, rxn19660, rxn27846
chorismate hydro-lyase (3-[(1-carboxyvinyl)oxy]benzoate-forming) (rxn40410): Chorismate => H2O + 3-[(1-Carboxyvinyl)oxy]benzoate. EC 4.2.1.151; KEGG R10666; MetaCyc RXN-12345; Rhea 40051, 40052, 40053, 40054
unnamed reaction (rxn44524): 12(R)-HPETE => H2O + 12-KETE. EC 4.2.1.152; MetaCyc RXN-14943; Rhea 37943, 37944, 37945, 37946
(3S)-citramalyl-CoA hydro-lyase (mesaconyl-C4-CoA-forming) (rxn16142): H2O + Mesaconyl-C4-CoA <=> L-Citramalyl-CoA. EC 4.2.1.153; dG'0 -1.6 +/- 0.5 kcal/mol (eQuilibrator); KEGG R09282; MetaCyc RXN-8965; Rhea 38271, 38272, 38273, 38274
ElmI (rxn46842): Tcm F2 => H2O + Tetracenomycin F1. EC 4.2.1.154; MetaCyc RXN-15056
unnamed reaction (rxn45180): L-altrarate => H2O + 5-Dehydro-4-deoxy-D-glucarate. EC 4.2.1.156; dG'0 -8.6 +/- 0.3 kcal/mol (eQuilibrator); MetaCyc RXN-16224; Rhea 44028, 44029, 44030, 44031
unnamed reaction (rxn43902): (R)-2-hydroxyisocaproyl-CoA <=> H2O + 4-methylpent-2-enoyl-CoA. EC 4.2.1.157; dG'0 0.6 +/- 0.4 kcal/mol (eQuilibrator); MetaCyc RXN-16247
unnamed reaction (rxn41699): D-Mucic acid => H2O + (2S,3R)-2,3-dihydroxy-5-oxohexanedioate. EC 4.2.1.158; dG'0 -8.6 +/- 0.3 kcal/mol (eQuilibrator); MetaCyc RXN-16458; Rhea 45808, 45809, 45810, 45811
unnamed reaction (rxn47790): 2,5-Diamino-6-(5'-phosphoribosylamino)-4-pyrimidineone => H2O + Dihydroneopterin phosphate. EC 4.2.1.160; MetaCyc RXN-15730; Rhea 45136, 45137, 45138, 45139
unnamed reaction (rxn47509): (2S,2'S)-2,2'-bis(3-hydroxy-3-methylbutyl)-3,4,3',4'-tetradehydro-1,2,1',2'-tetrahydro-y,y-carotene-1,1'-diol <=> 2 H2O + 2,2'-bis-(3-methylbut-2-enyl)-3,4,3',4'-tetradehydro-1,2,1',2'-tetrahydro-psi,psi-carotene-1,1-diol. EC 4.2.1.161; MetaCyc RXN-16711; Rhea 38375, 38376, 38377, 38378
unnamed reaction (rxn43870): 6-deoxy-6-sulfo-D-gluconate => H2O + 2-dehydro-3,6-dideoxy-6-sulfo-D-gluconate. EC 4.2.1.162; dG'0 -8.6 +/- 0.3 kcal/mol (eQuilibrator); MetaCyc RXN-17097; Rhea 47912, 47913, 47914, 47915
TDP-4-keto-2,6-dideoxy-D-glucose 3,4-dehydratase (rxn45267): 2 H+ + dTDP-4-oxo-2,6-dideoxy-alpha-D-glucose + 2 Reduced-ferredoxins <=> H2O + dTDP-4-oxo-2,3,6-trideoxy-D-glucose + 2 Oxidized-ferredoxins. EC 4.2.1.164; MetaCyc RXN-12406
RXN-10830.c (rxn21143): 2-Phosphinomethylmalate <=> phosphinomethylisomalate. EC 4.2.1.166; MetaCyc RXN-10830; Rhea 49504, 49505, 49506, 49507
unnamed reaction (rxn46362): L-Glutamate + GDP-4-dehydro-D-rhamnose <=> NH3 + 2-Oxoglutarate + GDP-4-dehydro-3,6-dideoxymannose. EC 4.2.1.168; MetaCyc RXN-17514; Rhea 49488, 49489, 49490, 49491
unnamed reaction (rxn41613): (31R)-8,12-diethylbacteriochlorophyllide d <=> H2O + 3V[E,E]-bacteriochlorophyllide d. EC 4.2.1.169; MetaCyc RXN-17435
unnamed reaction (rxn43091): CPD-19482 <=> CPD-19483. EC 4.2.1.170; MetaCyc RXN-18196
unnamed reaction (rxn44971): cis-3-Hydroxy-L-proline => H2O + H+ + 1-Pyrroline-2-carboxylate. EC 4.2.1.171; MetaCyc RXN-18503; Rhea 47624, 47625, 47626, 47627
unnamed reaction (rxn42623): trans-4-Hydroxy-L-proline <=> H2O + H+ + 1-Pyrroline-5-carboxylate. EC 4.2.1.172; MetaCyc RXN-18502; Rhea 54644, 54645, 54646, 54647
unnamed reaction (rxn47684): H2O + Geranylgeranyl diphosphate => ent-8alpha-hydroxylabd-13-en-15-yl diphosphate. EC 4.2.1.173; MetaCyc RXN-18891
unnamed reaction (rxn45085): H2O + Geranylgeranyl diphosphate => (13E)-9xi-hydroxy-8a-labda-13-en-15-yl diphosphate. EC 4.2.1.174; MetaCyc RXN-18975